Data on one enzyme class from the literature (BRENDA) (part 2 of 6)
Reaction: phosphoenolpyruvate + D-erythrose 4-phosphate + H2O = 3-deoxy-D-arabino-hept-2-ulosonate 7-phospate + phosphate

Reinink, M.; Borstlap, A.C. 3-Deoxy-D-arabino-heptulosonate 7-phosphate synthase from pea leaves: inhibition by L-tyrosine (1982), Plant Sci. Lett., 26, 167-171.
Organisms: Pisum sativum
Substrates and products: phosphoenolpyruvate + D-erythrose 4-phosphate + H2O -> 2-dehydro-3-deoxy-D-arabino-heptonate 7-phosphate + phosphate
Inhibitors (-): Tyr (L-Tyr; Tyr-sensitive isozyme)
Source tissue: leaf

Nimmo, G.A.; Coggins, J.R. Some kinetic properties of the tryptophan-sensitive 3-deoxy-D-arabino-heptulosonate 7-phosphate synthase from Neurospora crassa (1981), Biochem. J., 199, 657-665.
Organisms: Neurospora crassa
Reaction and mechanism: phosphoenolpyruvate + D-erythrose 4-phosphate + H2O = 3-deoxy-D-arabino-hept-2-ulosonate 7-phosphate + phosphate (rapid equilibrium ordered mechanism, in which phosphoenolpyruvate is the first substrate to bind and 3-deoxy-D-arabinoheptulosonate 7-phosphate is the second product to be released)
Substrates and products: phosphoenolpyruvate + D-erythrose 4-phosphate + H2O -> 2-dehydro-3-deoxy-D-arabino-heptonate 7-phosphate + phosphate (in solution D-erythrose 4-phosphate forms dimers that are in slow equilibrium with monomers)
Metals and ions: metalloenzyme
Inhibitors (-): 7-phospho-2-dehydro-3-deoxy-D-arabino-heptonate (competitive against D-erythrose 4-phosphate and phosphoenolpyruvate); EDTA (phosphoenolpyruvate or 3-deoxy-D-arabino-heptulosonate 7-phosphate and Mn2+, Co2+, Ca2+ and Mg2+ protect); phosphate (non-competitive with respect to both phosphoenolpyruvate and D-erythrose 4-phosphate); Trp (non-competitive against phosphoenolpyruvate and competitive for D-erythrose 4-phosphate; Trp-sensitive isozyme)
pH optimum: 7.6 (assay at)
Temperature optimum: 25 °C (assay at)

Nimmo, G.A.; Coggins, J.R. The purification and molecular properties of the tryptophan-sensitive 3-deoxy-D-arabino-heptulosonate 7-phosphate synthase from Neurospora crassa (1981), Biochem. J., 197, 427-436.
Organisms: Neurospora crassa, Neurospora crassa 74-OR23-1A
Substrates and products: phosphoenolpyruvate + D-erythrose 4-phosphate + H2O -> 2-dehydro-3-deoxy-D-arabino-heptonate 7-phosphate + phosphate [Neurospora crassa, Neurospora crassa 74-OR23-1A]
Inhibitors (-): Phe (Phe-sensitive isozyme) [Neurospora crassa]; Trp (Trp-sensitive isozyme) [Neurospora crassa]; Tyr (Tyr-sensitive isozyme) [Neurospora crassa]
Specific activity: 0.27 µmol/min/mg (partially purified Tyr-sensitive isozyme) [Neurospora crassa]; 4.5 µmol/min/mg (partially purified Phe-sensitive isozyme) [Neurospora crassa]; 8.1 µmol/min/mg (purified Trp-sensitive isozyme) [Neurospora crassa]
Subunits: tetramer (4 * 52000, tryptophan-sensitive isozyme, SDS-PAGE) [Neurospora crassa]
Molecular weight: 52000 Da (4 * 52000, tryptophan-sensitive isozyme, SDS-PAGE) [Neurospora crassa]; 200000 Da (tryptophan-sensitive isozyme, sedimentation equilibrium centrifugation) [Neurospora crassa]
Purification: 2350fold purification of the tryptophan sensitive isozyme, partial purification of the tyrosine- and phenylalanine-sensitive isozyme [Neurospora crassa]

Ip, K.M.; Doy, C.H. The kinetic of a purified form of 3-deoxy-D-arabino heptulosonate-7-phosphate synthase (tryptophan) from Neurospora crassa (1979), Eur. J. Biochem., 98, 431-440.
Organisms: Neurospora crassa, Neurospora crassa 74A
Reaction and mechanism: phosphoenolpyruvate + D-erythrose 4-phosphate + H2O = 3-deoxy-D-arabino-hept-2-ulosonate 7-phosphate + phosphate (ordered ping-pong bi-bi mechanism) [Neurospora crassa]; phosphoenolpyruvate + D-erythrose 4-phosphate + H2O = 3-deoxy-D-arabino-hept-2-ulosonate 7-phosphate + phosphate (first substrate is phosphoenolpyruvate) [Neurospora crassa]
Substrates and products: phosphoenolpyruvate + D-erythrose 4-phosphate + H2O -> 2-dehydro-3-deoxy-D-arabino-heptonate 7-phosphate + phosphate [Neurospora crassa, Neurospora crassa 74A]
Inhibitors (-): D-erythrose 4-phosphate (substrate-inhibition) [Neurospora crassa]; phosphate (competitive to D-erythrose 4-phosphate, noncompetitive to phosphoenolpyruvate) [Neurospora crassa]; Trp (allosteric, best at pH 6.0, no inhibition at pH 7.3; Trp-sensitive isozyme) [Neurospora crassa]
Ki: 22 mM for phosphate (slope, tryptophan-sensitive isozyme, versus phosphoenolpyruvate, pH 7.4, 37°C) [Neurospora crassa]; 25 mM for phosphate (slope, tryptophan-sensitive isozyme, versus D-erythrose 4-phosphate, pH 7.4, 37°C) [Neurospora crassa]; 54 mM for phosphate (intercept, tryptophan-sensitive isozyme, versus phosphoenolpyruvate, pH 7.4, 37°C) [Neurospora crassa]
pH optimum: 7.3 (tryptophan-sensitive isozyme) [Neurospora crassa]
Thermal stability: phosphoenolpyruvate, D-erythrose 4-phosphate and inorganic phosphate protect the purified enzyme against heat denaturation [Neurospora crassa]

Suzuki, N.; Sakuta, M.; Shimizu, S. Purification and characterization of a cytosolic isozyme of 3-deoxy-D-arabino-heptulosonate 7-phosphate synthase from cultured carrot cells (1996), J. Plant Physiol., 149, 19-22.
Organisms: Daucus carota
Natural substrates and products: phosphoenolpyruvate + D-erythrose 4-phosphate + H2O -> 2-dehydro-3-deoxy-D-arabino-heptonate 7-phosphate + phosphate (first enzyme of the aromatic amino acid biosynthesis)
Substrates and products: phosphoenolpyruvate + D-erythrose 4-phosphate + H2O -> 2-dehydro-3-deoxy-D-arabino-heptonate 7-phosphate + phosphate
Metals and ions: Co2+ (stimulates); Mg2+ (stimulates); Mn2+ (stimulates)
KM: 3.3 mM for D-erythrose 4-phosphate (cytosolic isozyme, pH 8.6)
Specific activity: 2.3 µmol/min/mg (purified cytosolic isozyme)
Localisation: cytosol
Source tissue: cell culture
Subunits: x * 115000, cytosolic isozyme, SDS-PAGE
Molecular weight: 115000 Da (x * 115000, cytosolic isozyme, SDS-PAGE); 400000 Da (gel filtration)
pH optimum: 9 (cytosolic isozyme)
Purification: cytosolic isozyme, 79.8fold to homogeneity

Schnappauf, G.; Hartmann, M.; Künzler, M.; Braus, G.H. The two 3-deoxy-D-arabino-heptulosonate-7-phosphate synthase isoenzymes from Saccharomyces cerevisiae show different kinetic modes of inhibition (1998), Arch. Microbiol., 169, 517-524.
Organisms: Saccharomyces cerevisiae
Reaction and mechanism: phosphoenolpyruvate + D-erythrose 4-phosphate + H2O = 3-deoxy-D-arabino-hept-2-ulosonate 7-phosphate + phosphate (sequential mechanism)
Substrates and products: phosphoenolpyruvate + D-erythrose 4-phosphate + H2O -> 2-dehydro-3-deoxy-D-arabino-heptonate 7-phosphate + phosphate
Metals and ions: Tyr-sensitive isozyme, metal factor required
Inhibitors (-): EDTA (Co2+, Zn2+, Cu2+, and Fe3+ restore activity); Phe (competitive with respect to D-erythrose 4-phosphate and non-competitive to phosphoenolpyruvate; Tyr-sensitive isozyme is less inhibited than the Phe-sensitive isozyme); Tyr (noncompetitive with respect to D-erythrose 4-phosphate, competitive with respect to phosphoenolpyruvate; Tyr-sensitive isozyme)
Ki: 0.0009 mM for Tyr (Tyr-sensitive isozyme, pH 6.8); 0.27 mM for Phe (Tyr-sensitive isozyme, pH 6.8)
KM: 0.125 mM for phosphoenolpyruvate (Tyr-sensitive isozyme, pH 6.8); 0.5 mM for D-erythrose 4-phosphate (Tyr-sensitive isozyme, pH 6.8)
Specific activity: 8.24 µmol/min/mg (purified recombinant Tyr-sensitive isozyme)
Subunits: x * 42000, Tyr-sensitive isozyme, SDS-PAGE
Molecular weight: 42000 Da (x * 42000, Tyr-sensitive isozyme, SDS-PAGE)
pH range: 6.5-7
Storage: -20°C, 50% glycerol, stable for at least 4 weeks
Cloning: ARO4 gene, tyrosine-sensitive isozyme, overexpression from plasmid in strain RH1326
Purification: recombinantly overexpresed Tyr-sensitive isozyme, 7.5fold

Akowski, J.P.; Bauerle, R. Steady state kinetics and inhibitor binding of 3-deoxy-D-arabino-heptulosonate-7-phosphate synthase (tryptophan sensitive) from Escherichia coli (1997), Biochemistry, 36, 15817-15822.
Organisms: Escherichia coli
Natural substrates and products: phosphoenolpyruvate + D-erythrose 4-phosphate + H2O -> 2-dehydro-3-deoxy-D-arabino-heptonate 7-phosphate + phosphate (first enzyme of the aromatic amino acid biosynthesis)
Substrates and products: no substrates are: D-glucose 6-phosphate, D-arabinose, DL-glyceraldehyde, D-erythrose, glycoaldehyde, DL-glyceraldehyde 3-phosphate; phosphoenolpyruvate + D-erythrose 4-phosphate + H2O -> 2-dehydro-3-deoxy-D-arabino-heptonate 7-phosphate + phosphate; phosphoenolpyruvate + D-ribose 5-phosphate -> 3-deoxy-D-altro-octulosonate 8-phosphate + phosphate
Metals and ions: Mn2+ (stimulates)
Inhibitors (-): inhibition mechanism; Trp (Trp-sensitive isozyme)
KM: kinetics
kcat: 21 s-1 for phosphoenolpyruvate (Trp-sensitive isozyme, pH 7.0, 25°C); 21 s-1 for D-erythrose 4-phosphate (Trp-sensitive isozyme, pH 7.0, 25°C)

Ray, J.M.; Bauerle, R. Purification and properties of tryptophan-sensitive 3-deoxy-D-arabino-heptulosonate-7-phosphate synthase from Escherichia coli (1991), J. Bacteriol., 173, 1894-1901.
Organisms: Escherichia coli
Substrates and products: phosphoenolpyruvate + D-erythrose 4-phosphate + H2O -> 2-dehydro-3-deoxy-D-arabino-heptonate 7-phosphate + phosphate
Metals and ions: Fe2+ (stimulates); Mn2+ (stimulates); no effect by Ca2+, Co2+, Cu2+, Fe3+, Mg2+; Zn2+ (stimulates)
Inhibitors (-): 1,10-phenanthroline (activity is restored by Fe2+ or Zn2+); EDTA (activity is restored by Fe2+ or Zn2+); Phe (Phe-sensitive isozyme)
Specific activity: 13.1 µmol/min/mg
Subunits: dimer (2 * 39000, recombinant Trp-sensitive isozyme, SDS-PAGE)
Molecular weight: 39000 Da (2 * 39000, recombinant Trp-sensitive isozyme, SDS-PAGE); 69000 Da (gel filtration)
Temperature optimum: 25 °C (assay at)
Cloning: gene aroG, Phe-sensitive isozyme, overexpression in strain gene aroH, Trp-sensitive isozyme, overexpression in deficient strain AB3248
Purification: 5-6fold to homogeneity; recombinant from overexpressing strain

Tianhui, X.; Chiao, J.S. Purification and properties of DAHP synthase from Nocardia mediterranei (1989), Biochim. Biophys. Acta, 991, 1-5.
Organisms: Amycolatopsis mediterranei, Amycolatopsis mediterranei U-32
Natural substrates and products: phosphoenolpyruvate + D-erythrose 4-phosphate + H2O -> 2-dehydro-3-deoxy-D-arabino-heptonate 7-phosphate + phosphate (first enzyme of the aromatic amino acid biosynthesis) [Amycolatopsis mediterranei, Amycolatopsis mediterranei U-32]
Substrates and products: phosphoenolpyruvate + D-erythrose 4-phosphate + H2O -> 2-dehydro-3-deoxy-D-arabino-heptonate 7-phosphate + phosphate [Amycolatopsis mediterranei, Amycolatopsis mediterranei U-32]; phosphoenolpyruvate + D-fructose 1,6-diphosphate -> ? (same activity as with D-erythrose 4-phosphate) [Amycolatopsis mediterranei]; phosphoenolpyruvate + D-fructose 6-phosphate -> ? (same activity as with D-erythrose 4-phosphate) [Amycolatopsis mediterranei]; phosphoenolpyruvate + D-glucose 6-phosphate -> ? (as effective as D-erythrose 4-phosphate) [Amycolatopsis mediterranei, Amycolatopsis mediterranei U-32]; phosphoenolpyruvate + D-ribose 5-phosphate -> 3-deoxy-D-altro-octulosonate 8-phosphate + phosphate (as effective as D-erythrose 4-phosphate) [Amycolatopsis mediterranei, Amycolatopsis mediterranei U-32]; phosphoenolpyruvate + D-xylulose 5-phosphate -> ? (at 67% of the activity with D-erythrose 4-phosphate) [Amycolatopsis mediterranei, Amycolatopsis mediterranei U-32]
Inhibitors (-): D-erythrose 4-phosphate [Amycolatopsis mediterranei]; Trp (noncompetitive to both substrates; Trp-sensitive isozyme) [Amycolatopsis mediterranei]
KM: 0.25 mM for D-erythrose 4-phosphate (Trp-sensitive isozyme, pH 7.2, 37°C) [Amycolatopsis mediterranei]; 0.4 mM for phosphoenolpyruvate (Trp-sensitive isozyme, pH 7.2, 37°C) [Amycolatopsis mediterranei]
Specific activity: 0.91 µmol/min/mg (purified enzyme) [Amycolatopsis mediterranei]
Subunits: tetramer (4 * 35000, Trp-sensitive isozyme) [Amycolatopsis mediterranei]
Molecular weight: 35000 Da (4 * 35000, Trp-sensitive isozyme) [Amycolatopsis mediterranei]; 135000 Da (Trp-sensitive isozyme, gel filtration) [Amycolatopsis mediterranei]
pH optimum: 6.2 (Tris-HCl buffer) [Amycolatopsis mediterranei]; 7.2 (phosphate buffer, Trp-sensitive isozyme) [Amycolatopsis mediterranei]
pH range: 5.5-8.5 (pH 5.5: about 50% of maximal activity, pH 8.5: about 40% of maximal activity) [Amycolatopsis mediterranei]
Purification: Trp-sensitive isozyme, 130fold [Amycolatopsis mediterranei]

Paravicini, G.; Schmidheini, T.; Braus, G. Purification and properties of the 3-deoxy-D-arabino-heptulosonate-7-phosphate synthase (phenylalanine-inhibitable) of Saccharomyces cerevisiae (1989), Eur. J. Biochem., 186, 361-366.
Organisms: Saccharomyces cerevisiae
Substrates and products: phosphoenolpyruvate + D-erythrose 4-phosphate + H2O -> 2-dehydro-3-deoxy-D-arabino-heptonate 7-phosphate + phosphate
Metals and ions: Fe2+ (contains 0.6 mol of iron per mol of enzyme)
Inhibitors (-): EDTA (Co2+, Mn2+, Zn2+ and Fe2+ restore activity; phosphoenolpyruvate, 2 mM, partially protects from inactivation, does not restore activity); Phe (competitive with respect to D-erythrose 4-phosphate and non-competitive to phosphoenolpyruvate; Phe-sensitive isozyme)
Ki: 0.01 mM for Phe (Phe-sensitive isozyme, pH 6.8, 30°C)
KM: 0.018 mM for phosphoenolpyruvate (Phe-sensitive isozyme, pH 6.8, 30°C); 0.13 mM for D-erythrose 4-phosphate (Phe-sensitive isozyme, pH 6.8, 30°C)
Subunits: monomer (1 * 42130, calculation from nucleotide sequence)
Molecular weight: 42130 Da (1 * 42130, calculation from nucleotide sequence); 53000 Da (gel filtration)
pH optimum: 6.8
Temperature optimum: 30 °C (assay at)
Purification: Phe-sensitive isozyme, 11fold to homogeneity from overproducing strain

Park, O.K.; Bauerle, R. Metal-catalyzed oxidation of phenylalanine-sensitive 3-deoxy-D-arabino-heptulosonate-7-phosphate synthase from Escherichia coli: inactivation and destabilization by oxidation of active-site cysteine (1999), J. Bacteriol., 181, 1636-1642.
Organisms: Escherichia coli
Reaction and mechanism: phosphoenolpyruvate + D-erythrose 4-phosphate + H2O = 3-deoxy-D-arabino-hept-2-ulosonate 7-phosphate + phosphate (active site cysteines: Cys61 and Cys328)
Natural substrates and products: phosphoenolpyruvate + D-erythrose 4-phosphate + H2O -> 2-dehydro-3-deoxy-D-arabino-heptonate 7-phosphate + phosphate (first enzyme of the aromatic amino acid biosynthesis)
Substrates and products: phosphoenolpyruvate + D-erythrose 4-phosphate + H2O -> 2-dehydro-3-deoxy-D-arabino-heptonate 7-phosphate + phosphate
Metals and ions: Phe-sensitive isozyme: Mn2+, Co2+, Zn2+, Fe3+ have no effect
Inhibitors (-): Cu2+ (0.02 mM, complete inactivation; Phe-sensitive isozyme, complete inactivation at 0.02 mM, destabilization of the enzymes quarternary structure; phosphoenolpyruvate protects); Fe2+ (0.02 mM: 60% inactivation. 0.2 mM: 90% inactivation; Phe-sensitive isozyme, 60% inactivation at 0.02 mM, 90% inactivation at 0.2 mM; phosphoenolpyruvate protects); Phe (feed-back inhibition, Phe-sensitive isozyme; Phe-sensitive isozyme)
Variants: C328V (oligo-nucleotide mutagenesis, expression in Escherichia coli strains, 20% reduction in the catalytic constant, 2-3fold increase in Km for the substrates, completely resistant to both spontaneous and Cu2+-catalysed inactivation); C61V (oligo-nucleotide mutagenesis, expression in Escherichia coli strains, inactive, does not bind metal ions, resistant to metal attack, no subunit dissociation upon Cu2+ treatment); H64L (oligo-nucleotide mutagenesis, expression in Escherichia coli strains, unstable to treatment with phosphoenolpyruvate, half-life of about 24 h at 0.4 mM compared to 6 days for the wild-type)
pH optimum: 6.8 (assay at)
Temperature optimum: 25 °C (assay at)
Thermal stability: 22 °C (half-life: 1.2 days in absence of phosphoenolpyruvate, half-life: 4 days in presence of 1 mM phosphoenolpyruvate)
Stability: Cu2+ and Fe2+ accelerates subunit dissociation; metal-catalysed oxidation of the enzyme, the apoenzyme shows an exponentially decrease in activity with a half-life of about 1 day at 22°C, Cu2+ and Fe2+ accelerated the rate of inactivation and subunit dissociation, phosphoenolpyruvate and EDTA stabilize, mutants are insensitive; phosphoenolpyruvate stabilizes; spontaneous inactivation with a net loss of two of the seven thiol groups per subunit is restored by dithiothreitol
Purification: Phe-sensitive isozyme, recombinant wild-type from overexpressing strain and recombinant mutants

Keith, B.; Dong, X.; Ausubel, F.M.; Fink, G.R. Differential induction of 3-deoxy-D-arabino-heptulosonate 7-phosphate synthase genes in Arabidopsis thaliana by wounding and pathogenic attack (1991), Proc. Natl. Acad. Sci. USA, 88, 8821-8825.
Organisms: Arabidopsis thaliana, Solanum tuberosum
Natural substrates and products: phosphoenolpyruvate + D-erythrose 4-phosphate + H2O -> 2-dehydro-3-deoxy-D-arabino-heptonate 7-phosphate + phosphate [Solanum tuberosum]; phosphoenolpyruvate + D-erythrose 4-phosphate + H2O -> 2-dehydro-3-deoxy-D-arabino-heptonate 7-phosphate + phosphate (DSH1 RNA levels increase in Arabidopsis leaves subjected either to physical wounding or to infiltration with pathogenic Pseudomonas syringae strains, DSH2 RNA levels are not increased by these treatments) [Arabidopsis thaliana]
Substrates and products: phosphoenolpyruvate + D-erythrose 4-phosphate + H2O -> 2-dehydro-3-deoxy-D-arabino-heptonate 7-phosphate + phosphate [Arabidopsis thaliana]
Activators (+): DHS1 is induced 3-5fold by wounding of the leaf and pathogen attack [Arabidopsis thaliana]
Localisation: chloroplast (DHS1 and DHS2) [Arabidopsis thaliana]; presence of amino-terminal extension characteristic of chloroplast transit peptides on DSH1 and DSH2 suggests that both proteins may be targeted to the chloroplast [Arabidopsis thaliana]
Source tissue: leaf (DHS1 and DHS2) [Arabidopsis thaliana]
Cloning: DHS1 and DHS2, complementation of Saccharomyces cerevisiae mutant strain YBK7 [Arabidopsis thaliana]

McCue, K.F.; Conn, E.E. Induction of 3-deoxy-D-arabino-heptulosonate-7-phosphate synthase activity by fungal elicitor in cultures of Petroselinum crispum (1989), Proc. Natl. Acad. Sci. USA, 86, 7374-7377.
Organisms: Petroselinum crispum
Natural substrates and products: phosphoenolpyruvate + D-erythrose 4-phosphate + H2O -> 2-dehydro-3-deoxy-D-arabino-heptonate 7-phosphate + phosphate (the plastidic enzyme form is induced by fungal elicitor of Phytophthora megasperma, the cytosolic enzyme form is not induced)
Substrates and products: phosphoenolpyruvate + D-erythrose 4-phosphate + H2O -> 2-dehydro-3-deoxy-D-arabino-heptonate 7-phosphate + phosphate
Localisation: chloroplast (chloroplastidic isoenzyme DS-Mn); cytosol (cytosolic isoenzyme DS-Co)
Source tissue: cell culture; cell suspension culture

Sheflyan, G.Y.; Howe, D.L.; Wilson, T.L.; Woodard, R.W. Enzymatic synthesis of 3-deoxy-D-manno-octulosonate 8-phosphate 3-deoxy-D-altro-octulosonate 8-phosphate, 3,5-dideoxy-D-gluco(manno)-octulosonate 8-phosphate by 3-deoxy-D-arabino-heptulosonate 7-phosphate synthase (1998), J. Am. Chem. Soc., 120, 11027-11032.
Organisms: Escherichia coli
Natural substrates and products: phosphoenolpyruvate + D-erythrose 4-phosphate + H2O -> 2-dehydro-3-deoxy-D-arabino-heptonate 7-phosphate + phosphate (first enzyme of the aromatic amino acid biosynthesis)
Substrates and products: phosphoenolpyruvate + 2-deoxy-D-ribose 5-phosphate -> 3,5-dideoxy-D-gluco-octulosonate 8-phosphate + 3,5-dideoxy-D-manno-octulosonate 8-phosphate + phosphate; phosphoenolpyruvate + D-arabinose 5-phosphate -> 3-deoxy-D-manno-octulosonate 8-phosphate + phosphate; phosphoenolpyruvate + D-erythrose 4-phosphate + H2O => 2-dehydro-3-deoxy-D-arabino-heptonate 7-phosphate + phosphate; phosphoenolpyruvate + D-ribose 5-phosphate -> 3-deoxy-D-altro-octulosonate 8-phosphate + phosphate
KM: 0.005 mM for phosphoenolpyruvate (recombinant enzyme, with D-arabinose 5-phosphate as cosubstrate, pH 7.5, 25°C); 0.0053 mM for phosphoenolpyruvate (recombinant enzyme, with erythrose 4-phosphate as cosubstrate, pH 7.5, 25°C); 0.01 mM for phosphoenolpyruvate (recombinant enzyme, with ribose 5-phosphate as cosubstrate, pH 7.5, 25°C); 0.015 mM for phosphoenolpyruvate (recombinant enzyme, with 2-deoxyribose 5-phosphate as cosubstrate, pH 7.5, 25°C); 0.03 mM for D-arabinose 5-phosphate (recombinant enzyme, pH 7.5, 25°C); 0.141 mM for D-erythrose 4-phosphate (recombinant enzyme, pH 7.5, 25°C); 6 mM for ribose 5-phosphate (recombinant enzyme, pH 7.5, 25°C); 6.8 mM for 2-deoxyribose 5-phosphate (recombinant enzyme, pH 7.5, 25°C)
Cloning: overexpression in BL21(DE3)
Purification: recombinant from overexpressing strain

Stephens, C.M.; Bauerle, R. Analysis of the metal requirement of 3-deoxy-D-arabino-heptulosonate-7-phosphate synthase from Escherichia coli (1991), J. Biol. Chem., 266, 20810-20817.
Organisms: Escherichia coli
Substrates and products: phosphoenolpyruvate + D-erythrose 4-phosphate + H2O -> 2-dehydro-3-deoxy-D-arabino-heptonate 7-phosphate + phosphate
Metals and ions: Cu2+ (3 isozymes contain traces of Cu2+); Fe2+ (stimulates); Fe2+ (the 3 isozymes contain 0.2-0.3 mol of iron per mol of enzyme monomer); Zn2+ (3 isozymes contain variable amounts of zinc)
Inhibitors (-): EDTA (reversible by diverse divalent metal ions with varying efficiency); Phe (feed-back inhibition, Phe-sensitive isozyme; Phe-sensitive isozyme)
Cloning: overexpression of 3 isozymes
Purification: recombinant from overexpressing strain

Shumilin, I.A.; Kretsinger, R.H.; Bauerle, R. Purification, crystallization, and preliminary crystallographic analysis of 3-deoxy-D-arabino-heptulosonate-7-phosphate synthase from Escherichia coli (1996), Proteins Struct. Funct. Genet., 24, 404-406.
Organisms: Escherichia coli
Substrates and products: phosphoenolpyruvate + D-erythrose 4-phosphate + H2O -> 2-dehydro-3-deoxy-D-arabino-heptonate 7-phosphate + phosphate
Inhibitors (-): Phe (Phe-sensitive isozyme)
Crystal structure: Phe-sensitive isozyme, hanging drop vapour diffusion method, 22°C, with or without inhibitor phenylalanine, at pH 6.3-9.4, 0.1-0.2 M monovalent cations, PEG 1000-4000, 0.01 ml protein solution + 0.3 ml precipitant solution, X-ray diffraction structure determination and analysis

Ramilo, C.A.; Evans, J.N.S. Overexpression, purification, and characterization of tyrosine-sensitive 3-deoxy-D-arabino-heptulosonic acid 7-phosphate synthase from Escherichia coli (1997), Protein Expr. Purif., 9, 253-261.
Organisms: Escherichia coli
Substrates and products: phosphoenolpyruvate + D-erythrose 4-phosphate + H2O -> 2-dehydro-3-deoxy-D-arabino-heptonate 7-phosphate + phosphate
Metals and ions: Cd2+ (activates, Tyr-sensitive isozyme); Cu2+ (activates, Tyr-sensitive isozyme); Fe2+ (activates, Tyr-sensitive isozyme); Mg2+ (activates, Tyr-sensitive isozyme); Mn2+ (Tyr-sensitive isozyme, best activator); Zn2+ (activates, Tyr-sensitive isozyme)
Inhibitors (-): CN- (Tyr-sensitive isozyme, strong inhibition, reactivation by divalent cations only to a small extent); EDTA (Mn2+, Cd2+, Co2+, Fe2+, Cu2+, Mg2+ or Zn2+ reactivate, Fe2+ and Cu2+ only partially reactivate); Tyr (Tyr-sensitive isozyme)
KM: kinetics; pH-dependence; 0.013 mM for phosphoenolpyruvate (Tyr-sensitive isozyme, 25°C); 0.0814 mM for D-erythrose 4-phosphate (Tyr-sensitive isozyme, 25°C)
kcat: 29.5 s-1 for phosphoenolpyruvate
Specific activity: 22 µmol/min/mg (purified recombinant Tyr-sensitive isozyme, with Cd2+)
pH optimum: Tyr-sensitive isozyme, pIs: 6.1 and 8.9; 7-7.5 (recombinant Tyr-sensitive isozyme)
Cloning: gene aroF, Tyr-sensitive isozyme, overexpression in strain BL21(DE3)
Purification: 2fold; recombinant from overexpressing strain

Euverink, G.J.W.; Hessels, G.I.; Franke, C.; Dijkhuizen, L. Chorismate mutase and 3-deoxy-D-arabino-heptulosonate 7-phosphate synthase of the methylotrophic actinomycete Amycolatopsis methanolica (1995), Appl. Environ. Microbiol., 61, 3796-3803.
Organisms: Amycolatopsis methanolica
Natural substrates and products: phosphoenolpyruvate + D-erythrose 4-phosphate + H2O -> 2-dehydro-3-deoxy-D-arabino-heptonate 7-phosphate + phosphate (key regulatory enzyme in L-Phe and L-Tyr biosynthesis)
Substrates and products: phosphoenolpyruvate + D-erythrose 4-phosphate + H2O -> 2-dehydro-3-deoxy-D-arabino-heptonate 7-phosphate + phosphate
Inhibitors (-): Phe (DSI; Phe-sensitive isozyme); Trp (DSI; Trp-sensitive isozyme); Tyr (DSI and DSII; Tyr-sensitive isozyme)
KM: 0.4 mM for phosphoenolpyruvate (isozyme DS II, pH 7.5, 37°C); 1.1 mM for D-erythrose 4-phosphate (DS II isozyme, pH 7.5, 37°C)

Walker, G.E.; Dunbar, B.; Hunter, I.S.; Nimmo, H.G.; Coggins, J.R. Evidence for a novel class of microbial 3-deoxy-D-arabino-heptulosonate-7-phosphate synthase in Streptomyces rimosus and Neurospora crassa (1996), Microbiology, 142, 1973-1982.
Organisms: Neurospora crassa, Streptomyces coelicolor, Streptomyces rimosus, Streptomyces coelicolor A3(2)
Substrates and products: phosphoenolpyruvate + D-erythrose 4-phosphate + H2O -> 2-dehydro-3-deoxy-D-arabino-heptonate 7-phosphate + phosphate [Neurospora crassa, Streptomyces coelicolor, Streptomyces rimosus, Streptomyces coelicolor A3(2)]
Inhibitors (-): EDTA [Neurospora crassa, Streptomyces coelicolor]; Trp (Trp-sensitive isozyme) [Neurospora crassa, Streptomyces coelicolor, Streptomyces rimosus]
KM: 0.092 mM for phosphoenolpyruvate (Trp-sensitive isozyme, pH 7.0, 30°C) [Streptomyces coelicolor]; 0.195 mM for D-erythrose 4-phosphate (Trp-sensitive isozyme, pH 7.0, 30°C) [Streptomyces coelicolor]
Specific activity: 7.7 µmol/min/mg (purified Trp-sensitive isozyme) [Neurospora crassa]; 8.33 µmol/min/mg (purified Trp-sensitive isozyme) [Streptomyces coelicolor]; 11.02 µmol/min/mg (purified Trp-sensitive isozyme) [Streptomyces rimosus]
Subunits: dimer (2 * 54000, SDS-PAGE) [Neurospora crassa, Streptomyces coelicolor, Streptomyces rimosus]
Molecular weight: 54000 Da (2 * 54000, SDS-PAGE) [Neurospora crassa, Streptomyces coelicolor, Streptomyces rimosus]; 107000 Da (Trp-sensitive isozyme, gel filtration) [Streptomyces coelicolor]
pH optimum: 7 (assay at) [Streptomyces coelicolor, Streptomyces rimosus]; 7-7.4 (Trp-sensitive isozyme) [Streptomyces coelicolor]
Temperature optimum: 30 °C (assay at) [Streptomyces coelicolor]
Stability: overnight dialysis against buffer containing 10 mM EDTA at 4°C results in 85% inactivation [Streptomyces coelicolor]
Purification: Trp-sensitive isozyme to homogeneity, 2000fold [Neurospora crassa]; Trp-sensitive isozyme to homogeneity, 2380fold, large scale [Streptomyces coelicolor]; Trp-sensitive isozyme to homogeneity, 3750fold [Streptomyces rimosus]

Doong, R.L.; Gander, J.E.; Ganson, R.J.; Jensen, R.A. The cytosolic isoenzyme of 3-deoxy-D-arabino-heptulosonate 7-phosphate synthase in Spinacia oleracea and other higher plants: extreme substrate ambiguity and other properties (1992), Physiol. Plant., 84, 351-360.
Organisms: Nicotiana sylvestris, Pisum sativum, Solanum tuberosum, Spinacia oleracea, Vigna radiata
Substrates and products: phosphoenolpyruvate + D,L-lyxose -> 2-dehydro-3-deoxy-D,L-galacto-octonate + phosphate (D-lyxose or L-lyxose, at 1.8% of the activity with D-erythrose 4-phosphate) [Spinacia oleracea]; phosphoenolpyruvate + D-arabinose -> 2-dehydro-3-deoxy-D-gluco-octonate + phosphate (at 0.7% of the activity with D-erythrose 4-phosphate) [Spinacia oleracea]; phosphoenolpyruvate + D-arabinose 5-phosphate -> 3-deoxy-D-manno-octulosonate 8-phosphate + phosphate (at 8% of the activity with D-erythrose 4-phosphate) [Spinacia oleracea]; phosphoenolpyruvate + D-erythrose -> 2-dehydro-3-deoxy-D-arabino-heptonate + phosphate (at 93% of the activity with D-erythrose 4-phosphate) [Spinacia oleracea]; phosphoenolpyruvate + D-erythrose 4-phosphate + H2O => 2-dehydro-3-deoxy-D-arabino-heptonate 7-phosphate + phosphate [Spinacia oleracea]; phosphoenolpyruvate + D-erythrose 4-phosphate + H2O -> 2-dehydro-3-deoxy-D-arabino-heptonate 7-phosphate + phosphate [Pisum sativum, Solanum tuberosum, Vigna radiata, Nicotiana sylvestris]; phosphoenolpyruvate + D-glucose 6-phosphate -> ? (at 0.5% of the activity with D-erythrose 4-phosphate) [Spinacia oleracea]; phosphoenolpyruvate + D-glyceraldehyde -> 2-dehydro-3-deoxy-D-threo-hexonate + phosphate (at 176% of the activity with D-erythrose 4-phosphate) [Spinacia oleracea]; phosphoenolpyruvate + D-ribulose 5-phosphate -> ? (at 12% of the activity with D-erythrose 4-phosphate) [Spinacia oleracea]; phosphoenolpyruvate + D-threose -> 2-dehydro-3-deoxy-D-xylo-heptonate + phosphate (at 92% of the activity with D-erythrose 4-phosphate) [Spinacia oleracea]; phosphoenolpyruvate + D-xylose -> 2-dehydro-3-deoxy-D-ido-octonate + phosphate (at 1% of the activity with D-erythrose 4-phosphate) [Spinacia oleracea]; phosphoenolpyruvate + DL-glyceraldehyde 3-phosphate -> pyruvate + phosphate (at 142% of the activity with D-erythrose 4-phosphate) [Spinacia oleracea]; phosphoenolpyruvate + glycolaldehyde -> (S)-2-oxo-4,5-dihydroxypentanoate + phosphate (at 245% of the activity with D-erythrose 4-phosphate) [Spinacia oleracea]; phosphoenolpyruvate + glyoxylate -> S-4-hydroxy-2-oxo-1,5-pentanedioate + R-4-hydroxy-2-oxo-1,5-pentanedioate + phosphate (at 205% of the activity with D-erythrose 4-phosphate) [Spinacia oleracea]; phosphoenolpyruvate + L-erythrose -> 2-dehydro-3-deoxy-L-arabino-heptonate + phosphate (at 70% of the activity with D-erythrose 4-phosphate) [Spinacia oleracea]; phosphoenolpyruvate + L-glyceraldehyde -> 2-dehydro-3-deoxy-L-threo-hexonate + phosphate (at 212% of the activity with D-erythrose 4-phosphate) [Spinacia oleracea]; phosphoenolpyruvate + L-threose -> 2-dehydro-3-deoxy-L-xylo-heptonate + phosphate (at 52% of the activity with D-erythrose 4-phosphate) [Spinacia oleracea]; phosphoenolpyruvate + L-xylose -> 2-dehydro-3-deoxy-L-ido-octonate + phosphate (at 1% of the activity with D-erythrose 4-phosphate) [Spinacia oleracea]
Metals and ions: Co2+ [Solanum tuberosum, Vigna radiata]; Co2+ (absolute requirement for divalent metal, 70% of the activation with Mg2+) [Spinacia oleracea]; Mg2+ [Solanum tuberosum]; Mg2+ (absolute requirement for divalent metal, Mg2+ is most effective) [Spinacia oleracea]; Mn2+ [Solanum tuberosum, Vigna radiata]; Mn2+ (absolute requirement for divalent metal, 15% of the activation with Mg2+) [Spinacia oleracea]
KM: 1.95 mM for D-erythrose 4-phosphate (cytosolic isozyme DS-Co, pH 8.6, 37°C) [Spinacia oleracea]; 2.5 mM for D-erythrose (cytosolic isozyme DS-Co, pH 8.6, 37°C) [Spinacia oleracea]; 3 mM for DL-glyceraldehyde 3-phosphate (cytosolic isozyme DS-Co, pH 8.6, 37°C) [Spinacia oleracea]; 3.3 mM for L-glyceraldehyde (cytosolic isozyme DS-Co, pH 8.6, 37°C) [Spinacia oleracea]; 3.5 mM for D-glyceraldehyde (cytosolic isozyme DS-Co, pH 8.6, 37°C) [Spinacia oleracea]; 3.6 mM for glyoxylate (cytosolic isozyme DS-Co, pH 8.6, 37°C) [Spinacia oleracea]; 5.1 mM for L-erythrose (cytosolic isozyme DS-Co, pH 8.6, 37°C) [Spinacia oleracea]; 8.4 mM for D-threose (cytosolic isozyme DS-Co, pH 8.6, 37°C) [Spinacia oleracea]; 8.6 mM for glycolaldehyde (cytosolic isozyme DS-Co, pH 8.6, 37°C) [Spinacia oleracea]; 13.9 mM for L-threose (cytosolic isozyme DS-Co, pH 8.6, 37°C) [Spinacia oleracea]
Specific activity: 18.8 µmol/min/mg (partially purified cytosolic isozyme, + 10 mM Mg2+) [Pisum sativum]
Localisation: chloroplast (chloroplastidic isoenzyme DS-Mn) [Spinacia oleracea]; cytosol [Nicotiana sylvestris]; cytosol (cytosolic isoenzyme DS-Co) [Spinacia oleracea, Solanum tuberosum]
Source tissue: cell culture [Solanum tuberosum, Nicotiana sylvestris]; cell suspension culture [Solanum tuberosum, Nicotiana sylvestris]; leaf [Pisum sativum]; seedling [Spinacia oleracea, Solanum tuberosum, Vigna radiata]; tuber [Solanum tuberosum]
Molecular weight: 385000-443000 Da (gel filtration) [Spinacia oleracea]
pH optimum: 7.5-8 (chloroplastic isoenzyme DS-Mn) [Spinacia oleracea]; 8.6 (assay at) [Spinacia oleracea, Pisum sativum, Solanum tuberosum, Nicotiana sylvestris]; 8.8 [Vigna radiata]; 9.2 (cytosolic isoenzyme DS-Co) [Spinacia oleracea]
Temperature optimum: 37 °C (assay at) [Spinacia oleracea, Pisum sativum, Solanum tuberosum, Nicotiana sylvestris]; 47-49 °C [Spinacia oleracea, Solanum tuberosum]
Thermal stability: 37 °C (isoenzyme Ds-Co, 95% loss of activity in absence of phosphoenolpyruvate, 1.1 mM phosphoenolpyruvate almost completely protects from inactivation) [Spinacia oleracea]
Storage: -80°C, isoenzyme DS-Co, stable for at least several months [Spinacia oleracea]
Purification: partial [Spinacia oleracea, Solanum tuberosum]

Enzyme: EC 2.5.1.54: 3-deoxy-7-phosphoheptulonate synthase.
Reinink 1982, Protein: tyrosine-sensitive isozyme; cv. Onyx
Nimmo 1981a, Protein: tryptophan-sensitive isozyme
Nimmo 1981b, Protein: Trp-, Phe- and Tyr-sensitive isoenzymes [Neurospora crassa]
Ip 1979, Protein: tryptophan-sensitive isozyme [Neurospora crassa]
Suzuki 1996, Protein: cytosolic isozyme; cv. Kurodagosun
Schnappauf 1998, Protein: ARO3-encoded isozyme is a phenylalanine-sensitive isozyme; ARO4-encoded isozyme is a tyrosine-sensitive isozyme
Akowski 1997, Protein: tryptophan-sensitive isozyme
Ray 1991, Protein: tryptophan-sensitive isozyme
Tianhui 1989, Protein: Trp-sensitive isozyme [Amycolatopsis mediterranei]
Paravicini 1989, Protein: Phe-sensitive isozyme
Park 1999, Protein: phenylalanine-sensitive isozyme
Keith 1991, Protein: enzyme is encoded by duplicated genes : DHS1 and DHS2 [Arabidopsis thaliana]
McCue 1989, Protein: plastidic isozyme DS-Mn and cytosolic isozyme DS-Co
McCue 1989, Names used: DS-Co (plastidic enzyme form); DS-Mn (cytosolic enzyme form)
Sheflyan 1998, Protein: phenylalanine-sensitive isozyme
Sheflyan 1998, Names used: DAH7-P synthase (phe)
Stephens 1991, Protein: 3 isoenzymes
Shumilin 1996, Protein: phenylalanine-sensitive isozyme
Ramilo 1997, Protein: tyrosine-sensitive isozyme
Euverink 1995, Protein: wild type strain WV2 contains DS I, a leaky L-Phe-requiring auxotroph mutant strain GH141 grown under L-Phe limitation possesses additional DS II activity
Walker 1996, Protein: tryptophan-sensitive isozyme [Neurospora crassa]; Trp-sensitive isozyme [Streptomyces coelicolor, Streptomyces rimosus]
Doong 1992, Protein: cytosolic isozyme [Nicotiana sylvestris]; cytosolic isozyme Ds-Co [Pisum sativum, Solanum tuberosum, Spinacia oleracea]